Reaction: L-Tyrosine + O2 <-> H2O + L-Dopa (SABIO-RK)

Agaricus bisporus: monophenol monooxygenase (EC 1.14.18.1).
  - O2 + L-Tyrosine => L-Dopa + H2O; rate law Michaelis-Menten; pH 6.8, 25 °C; kcat 7.9 ± 0.3 s^-1, Km(L-Tyrosine) 0.00021 ± 1e-05 M, kcat/Km(L-Tyrosine) 3.8e+04 ± 3000 M^-1 s^-1, Vmax 3e-08 ± 1e-09 M s^-1, concentration(unknown compound) 3.8e-09 M
Agaricus bisporus: monophenol monooxygenase (EC 1.14.18.1). Source: Experimental and theoretical studies on inhibition against tyrosinase activity and melanin biosynthesis by antioxidant ergothioneine (PMID 37816300).
  - L-Dopa + H2O => O2 + L-Tyrosine; inhibited by Ergothioneine
Pholiota nameko: monophenol monooxygenase (EC 1.14.18.1), tyr1 (A7BHQ9). Source: Purification, characterization, and molecular cloning of tyrosinase from Pholiota nameko (PMID 17617709).
  - O2 + L-Tyrosine => L-Dopa + H2O; tissue fruit body
  values for wildtype, 25.0 °C: kcat/Km(L-Tyrosine) 3.03e+04 M^-1 s^-1